PaMT, O-Methyltransferase (MITE MITE0000386; uniprot L0MXX3, genpept BAM71033.1)

Organism: Diaporthe amygdali (Fusicoccum amygdali)
Cofactors: SAM
Methylation of Fusicoccin Q to give Fusicoccin P and related terpenoid intermediates.

Reaction 1: methylation. O-methylation of fusicoccin terpene scaffold to yield methylated derivatives.
  CC(C)C1=C2[C@@H](OC3O[C@H](CO)[C@@H](O)C(O)C3O)[C@H](O)[C@H](C)[C@@H]3CC[C@H](CO)/C3=C/[C@@]2(C)[C@@H](O)C1 => COC[C@H]1CC[C@@H]2C1=C[C@]1(C)C(=C(C(C)C)C[C@@H]1O)[C@@H](OC1O[C@H](CO)[C@@H](O)C(O)C1O)[C@H](O)[C@@H]2C (Methylation of fusicoccin Q to yield fusicoccin P, intermediate in the biosynthetic patwhay of fusicoccin A. Could not be demonstrated in vitro due to unavaialability of substrate, inferred.) [intermediate]
  CC(C)C1=C2[C@@H](O)[C@H](O)[C@H](C)[C@@H]3CC[C@H](CO)/C3=C/[C@@]2(C)CC1 => COC[C@H]1CC[C@@H]2C1=C[C@@]1(C)CCC(C(C)C)=C1[C@@H](O)[C@H](O)[C@@H]2C (Methylation of fusicoccin H aglycon to 16-O-methyl derivative, observed in vitro in trace amounts.) [intermediate]
  CC(C)C1=C2[C@@H](OC3O[C@H](CO)[C@@H](O)C(O)C3O)[C@H](O)[C@H](C)[C@@H]3CC[C@H](CO)/C3=C/[C@@]2(C)CC1 => COC[C@H]1CC[C@@H]2C1=C[C@@]1(C)CCC(C(C)C)=C1[C@@H](OC1O[C@H](CO)[C@@H](O)C(O)C1O)[C@H](O)[C@@H]2C (Methylation of fusicoccin H to yield 16-O-methyl-fusicoccin H, observed in vitro but not main step of the biosynthetic pathway.) [intermediate]
  reaction SMARTS: [#6:1]-[#6:2](-[#6:4]1-[#6:23]-[#6:22]-[#6@@:20]2(/[#6:21])-[#6:5]=1-[#6@:6](-[#6@@:8](-[#6@@:10](-[#6@:12]1/[#6:18](=[#6:19]-2)-[#6@@:15](/[#6:16]-[#8:17])-[#6:14]-[#6:13]-1)/[#6:11])/[#8:9])\[#8:7])-[#6:3]>>[#6:3]-[#6:2](-[#6:4]1-[#6:23]-[#6:22]-[#6@@:20]2(/[#6:21])-[#6:5]=1-[#6@:6](-[#6@@:8](-[#6@@:10](-[#6@:12]1/[#6:18](=[#6:19]-2)-[#6@@:15](/[#6:16]-[#8:17]-[#6])-[#6:14]-[#6:13]-1)/[#6:11])/[#8:9])\[#8:7])-[#6:1]
  evidence: Inference from genomic data and chemical structure, In vitro assay; doi:10.1371/journal.pone.0042090

References: doi:10.1371/journal.pone.0042090